MIR5689HG (Homo sapiens): relations recorded in Comparative Toxicogenomics Database

MIR5689HG is affected by S-(1,2-dichlorovinyl)-L-cysteine [PMID 35811015]; sodium arsenite [PMID 34032870].